MYRIP: pathway-derived functional interactions
Reactome functional interaction network. Organism: Homo sapiens.

MYRIP acts on [catalysis] INS.
MYRIP is functionally linked, without direction, to [same complex, shared input] MYO5A, RAB27A, SYTL2.